Inclusion of the glucocorticoid receptor in a hypothalamic pituitary adrenal axis model reveals bistability (CellML model, repository ModelEngineering/ExplorerSB)

Publication: PMID 17300722

This particular version of the model has a single stress and recreates the shapes of the graphs in figure 4 of the paper. This CellML model runs in both COR and OpenCell. The units have been checked and they are consistent. The equations are based on the scaled set in the paper (9-12) and the concentrations of the hormones are therefore dimensionless. For this reason the CellML model doesn't quite recreate the graphs in figure 4 (where the hormones are assigned units of picomolar and nanomolar).
ABSTRACT: BACKGROUND: The body's primary stress management system is the hypothalamic pituitary adrenal (HPA) axis. The HPA axis responds to physical and mental challenge to maintain homeostasis in part by controlling the body's cortisol level. Dysregulation of the HPA axis is implicated in numerous stress-related diseases. RESULTS: We developed a structured model of the HPA axis that includes the glucocorticoid receptor (GR). This model incorporates nonlinear kinetics of pituitary GR synthesis. The nonlinear effect arises from the fact that GR homodimerizes after cortisol activation and induces its own synthesis in the pituitary. This homodimerization makes possible two stable steady states (low and high) and one unstable state of cortisol production resulting in bistability of the HPA axis. In this model, low GR concentration represents the normal steady state, and high GR concentration represents a dysregulated steady state. A short stress in the normal steady state produces a small perturbation in the GR concentration that quickly returns to normal levels. Long, repeated stress produces persistent and high GR concentration that does not return to baseline forcing the HPA axis to an alternate steady state. One consequence of increased steady state GR is reduced steady state cortisol, which has been observed in some stress related disorders such as Chronic Fatigue Syndrome (CFS). CONCLUSION: Inclusion of pituitary GR expression resulted in a biologically plausible model of HPA axis bistability and hypocortisolism. High GR concentration enhanced cortisol negative feedback on the hypothalamus and forced the HPA axis into an alternative, low cortisol state. This model can be used to explore mechanisms underlying disorders of the HPA axis.
The original paper reference is cited below:
Inclusion of the glucocorticoid receptor in a hypothalamic pituitary adrenal axis model reveals bistability, Shakti Gupta, Eric Aslakson, Brian M. Gurbaxani and Suzanne D. Vernon, 2007,Theoretical Biology and Medical Modelling, volume 4, issue 8. PubMed ID: 17300722

Component c
  values: c = 0.6
  d(c)/dtime = 1 * (1 + f) / (1 + o / ki1) - kcd * c
  f = {1 if time < 1; otherwise 0}
Component a
  values: a = 0.055
  d(a)/dtime = c / (1 + o * r / ki2) - kad * a
Component r
  values: r = 0.08
  d(r)/dtime = (o * r)^2 / (1 * (k + (o * r)^2)) + kcr - krd * r
Component o
  values: o = 0.055
  d(o)/dtime = 1 * (a - o)
Component reaction_constants
  values: ki1 = 0.1, ki2 = 0.1 first order rate constant, kcd = 1 first order rate constant, kad = 10 first order rate constant, k = 0.001, kcr = 0.05 first order rate constant, krd = 0.9 first order rate constant